Relations of Homo sapiens FAM3B in Comparative Toxicogenomics Database, through Pathway Commons
Pathway Commons computed the links between genes from records about chemicals. Many just mean that two genes share a chemical or a treatment in the cited papers.

FAM3B has its expression controlled by NOG [PMID 27188386].
FAM3B is affected by 4,4'-sulfonyldiphenol [PMID 31601247]; Arsenic [PMID 25304211]; CGP 52608 [PMID 28238834]; azathioprine [PMID 22623647]; benzo[a]pyrene [PMID 26238291, 27901495]; benzo[e]pyrene [PMID 30157460]; bisphenol A [PMID 30903817]; cadmium dichloride [PMID 26472689]; copper(II) sulfate [PMID 19549813]; cyclosporin A [PMID 25562108]; dicrotophos [PMID 28302478]; dorsomorphin [PMID 27188386]; entinostat [PMID 26272509, 27188386]; fonofos [PMID 22847954]; methapyrilene [PMID 30157460]; paracetamol [PMID 26690555]; parathion [PMID 22847954]; quercetin [PMID 21632981]; terbufos [PMID 22847954]; urethane [PMID 28818685]; valproic acid [PMID 29154799].
FAM3B is in a complex with RORA.